Pathway figure: Neurotensin pathway in digestive cancers and clinical applications: an overview
Paper: Neurotensin pathway in digestive cancers and clinical applications: an overview. Niki Christou, et al. Cell Death Dis. 2020 Dec;11(12):1027. PMC7710720, F2
Automatic matches of the figure's words to Homo sapiens gene names (unchecked): NTS, NTSR1, SP3, SRC, RHO, CDC42, ELK1, EGR1
Automatic matches of the figure's words to Mus musculus gene names (unchecked): Nts, Ntsr1, Sp3, ras, Src, Rho, Cdc42, Myc, Elk1, Egr1

Caption: NTS binds to NTSR1, either alone or complexed with sortilin at the cell membrane, and activates four main pathways: (i) Rho GTPases, (ii) intracellular Ca2+ release, (iii) PKC/RAF-1/MAPK-ERK1/2, and (iv) PI3K/AKT. Then, each one of these targets activates downstream effectors and transcription factors which participate in the transcription of genes involved in cell survival and proliferation, as well as in cytoskeleton dynamics and cell migration. Sortilin can be cleaved and released from the plasma membrane as a soluble form (sSortilin) that, after being internalized, directly stimulates FAK ERK1/2 extracellular signal–regulated kinases, FAK focal adhesion kinase, MAPK mitogen-activated protein kinase, NTS neurotensin, NTSR1 neurotensin receptor 1, PKC protein kinase C, PI3K phosphtidylinositol 3-kinase, sSortilin soluble form of sortilin.
